Candidate Homo sapiens genes, from OCR of the figure and alias matching: NRF1, NFE2L1, ERVK-8, ERVK-10, ERVK-9, ERVK-21, ERVK-18, ERVK-25, ERVK-24, ERVK-19, EIF4G2, PSMD2, VCP, CFDP1, GEMIN4, PSMA1, PSMA2, PSMA3, PSMA4, PSMA5, PSMA6, PSMA7, PSMA8, PSMB1, PSMB10, PSMB2, PSMB3, PSMB4, PSMB5, PSMB6, PSMB7, PSMB8, PSMB9, PSMC1, PSMC2, PSMC3, PSMC4, PSMC5, PSMC6, PSMD1, PSMD10, PSMD11, PSMD12, PSMD13, PSMD14, PSMD3, PSMD4, PSMD5, PSMD6, PSMD7, PSMD8, PSMD9, PSME1, PSME2, PSME3, PSMF1, SEM1, USP5, FOLH1, SH2B1, FOLH1B

Caption: Mechanism of Nrf1 activation. Upon completion of synthesis, Nrf1 is rapidly directed into the retrotranslocation pathway (1). p97 extracts Nrf1 from the ER, and it is then fed to the proteasome (2). Because of the tight coupling between synthesis, retrotranslocation, and degradation, there is very little accumulation of Nrf1 at steady-state. In cells that are deficient in proteasome activity (3), retrotranslocation and degradation of Nrf1 become kinetically uncoupled. Accumulation of Nrf1 on the cytosolic side of the membrane renders it susceptible to cleavage by an unknown protease (5), which releases a soluble 110 kDa fragment that translocates to the nucleus and activates transcription of genes that encode proteasome subunits. PSM: proteasome components.
Paper: Proteotoxic crisis, the ubiquitin-proteasome system, and cancer therapy. Raymond J Deshaies. BMC Biol. 2014;12:94. PMC4226866, F7
Pathway figure: Mechanism of Nrf1 activation
